Curated chemical-gene interactions, Comparative Toxicogenomics Database
Organism: Chironomus riparius

Interactions in context:
- the compound promotes the reaction [Chlorpyrifos results in decreased activity of ACHE protein] (PMID 24211793)

Compound: Atrazine (MeSH D001280)
